Signaling pathways subverted in T-cell oncogenesis
Challenges and implications of genomics for T-cell lymphomas. Eric D. Jacobsen, et al. Hematology Am Soc Hematol Educ Program. 2018 Nov 30;2018(1):63-68. PMC6246015, F2

Signaling pathways subverted in T-cell oncogenesis. A subset of the TCR, costimulatory, and interleukin receptor pathways showing the redundancy and complexity of signaling. Recurrently mutated receptors and signaling pathway components are depicted with bold outlines. DAG, diacylglycerol; GTP, guanine nucleotide triphosphate; IL-6, interleukin-6; IP3, inositol 3-phosphate; MHC, major histocompatibility complex; mTOR, mammalian target of rapamycin; P, phosphorylation; PTPN, protein tyrosine phosphatase nonreceptor. Reprinted from Van Arnam et al.

Automatic matches of the figure's words to Homo sapiens gene names (unchecked): CD28, ICOS, LCK, LAT, FYN, PDK1, JAK1, GRB2, ZAP70, DUSP22, CARD11, BCL10, STAT3, PTPN6, MALT1, VAV1, RHOA, RAC1, MTOR, RELA, MYC, BCL2
